Relations of Homo sapiens CNTNAP2 in Comparative Toxicogenomics Database, through Pathway Commons
Pathway Commons computed the links between genes from records about chemicals. Many just mean that two genes share a chemical or a treatment in the cited papers.

CNTNAP2 has its expression controlled by NOG [PMID 27188386].
CNTNAP2 is affected by (-)-cotinine [PMID 22851337]; 2-methylcholine [PMID 21179406]; 4,4'-sulfonyldiphenol [PMID 31601247]; Aflatoxin B2 alpha [PMID 30157460]; Arsenic [PMID 25304211, 32525701]; CGP 52608 [PMID 28238834]; N-nitrosodiethylamine [PMID 21527772]; aflatoxin B1 [PMID 21641981, 27153756, 30157460]; aflatoxin M1 [PMID 30928695]; all-trans-retinoic acid [PMID 21934132, 23724009]; benzo[a]pyrene [PMID 27901495, 30157460]; bisphenol A [PMID 31601247]; copper(II) sulfate [PMID 19549813]; dorsomorphin [PMID 27188386]; fonofos [PMID 22847954]; fulvestrant [PMID 31601247]; menadione [PMID 20044591]; methylmercury chloride [PMID 28001369]; paracetamol [PMID 29067470]; parathion [PMID 22847954]; pesticide [PMID 30248838]; rotenone [PMID 29428530]; sodium arsenite [PMID 28589171, 29301061]; terbufos [PMID 22847954]; thapsigargin [PMID 22378314].
CNTNAP2 is affected by thimerosal [PMID 27188386]; trichostatin A [PMID 24935251, 26272509, 27188386]; urethane [PMID 28818685]; valproic acid [PMID 19101580, 23179753, 24383497, 25979313, 26272509, 27188386 and 1 more]; vorinostat [PMID 27188386].
CNTNAP2 is in a complex with RORA.